# The Membrane-permeabilizing Peptide, Abaecin (Abaecin) Family (TC 1.C.116)

Transporter Classification Database family. Class 1: Channels/Pores; subclass 1.C: Pore-Forming Toxins (Proteins and Peptides).

Honeybees (Apis mellifera) are frequently exposed to and infected by plant-associated bacteria. They produce antibacterial peptides which accumulate in the bee hemolymph. One such peptide, abacin, exhibits a broad spectrum of activities against Gram-negative plant pathogens. The highest specific activity was against an apidaecin-resistant Xanthomonas strain. In contrast to the immediate action of apidaecins, bactericidal activity is delayed (Casteels et al. 1990).